Organism: Homo sapiens

Regulation collected from pathway and interaction resources:
CASK (Peripheral plasma membrane protein CASK) acts on [this gene product] [DIP, ELM, HINT, HPRD, IntAct, LMPID, Lit-BM-17, PhosphoPoint; PMID 22153505, 21763699, 12040031]
EPHB1 (Ephrin type-B receptor 1) activates [this gene product] [REACH, RLIMS-P, SIGNOR, Sparser, iPTMnet; PMID 23181695]
Phosphorylation at Tyr296 by EPHB1 [REACH, RLIMS-P, SIGNOR, Sparser; PMID 23181695]
Phosphorylation at Tyr336 by EPHB1 [RLIMS-P, SIGNOR; PMID 23181695]
Binding partners, no direction known: [this gene product] [DIP, HINT, IntAct; PMID 22153505]; CSNK1G1 [CA1, Cui2007, Wang; PMID 12040031]

Intercellular roles and location: intracellular

Target: CASKIN1
Identifier: Q8WXD9
Protein name: Caskin-1